Organism: Homo sapiens

Ligands in cell-cell communication lists:
1. Cholesterol: listed by MEBOCOST, MetaLinksDB; metabolite receptor; metabolite inhibition; score 936; PMID 21763723
2. alpha-Tocopherol: listed by MEBOCOST; metabolite receptor

Receptor: NPC1L1
Protein name: NPC1-like intracellular cholesterol transporter 1